Paraquat
Cyprinus carpio, Comparative Toxicogenomics Database, MeSH D010269

Paraquat results in increased expression of mRNA:
- CYP1A, HSP70, HSP90AB1, IL6, NOS2 (PMID 29107372)

Paraquat affects the expression of mRNA:
- IFNG, IL1B, TNF (PMID 24989943)
- IL6, TGFB1 (PMID 29107372)

Paraquat affects the expression of protein:
- IFNG, IL1B, TNF (PMID 24989943)
- TGFB1 (PMID 29107372)

Paraquat results in increased activity of protein:
- CASP3, CASP8, CASP9 (PMID 29107372)

Paraquat results in decreased activity of protein:
- CAT (PMID 29107372)

Paraquat results in increased expression of protein:
- IL6 (PMID 29107372)

Effects on cell and tissue processes:
- Paraquat results in decreased glutathione biosynthetic process, in Liver (PMID 29107372)
- Paraquat results in increased lipid catabolic process, in Liver (PMID 29107372)
- Paraquat results in increased nitric-oxide synthase activity, in Liver (PMID 29107372)
- Paraquat results in decreased superoxide dismutase activity, in Liver (PMID 29107372)
